Pathway figure: BRD4770 attenuating DOX-induced cardiac injury through the Nrf2/ATF4/SLC7A11 pathway
Paper: BRD4770 protects against DOX-induced cardiotoxicity by inhibiting apoptosis and ferroptosis. Jingrong Shao, et al. Sci Adv. 2025 Jul 11;11(28). PMC12248293, F9
Text mining of the figure suggests these Homo sapiens genes: SLC7A11, GPX4, ATF4

Caption: BRD4770 was identified by high-throughput cell-based screening and then modified to produce a cardiac-targeting nanoliposome DBMP (top and white background). In cardiomyocytes, DOX-induced stress promoted the increase in H3K9 methylation (SAM as the methyl donor), which inhibits the expression of two key transcription factors Nfe2l2 and Atf4 in SLC7A11, reduces cystine transport, and restricts GSH synthesis, resulting in intracellular ROS production, lipid peroxidation accumulation, and inflammatory activation, which, in turn, leads to ferroptosis and apoptosis in cardiomyocytes. DIC causes the progressive loss of cardiomyocytes, leading to cardiac damage and interstitial fibrosis, and ultimately to cardiac dysfunction in mice (bottom left). BRD4770 treatment promoted the transcription of Nfe2l2 and Atf4 by inhibiting the methylation of H3K9, thereby promoting the expression of SLC7A11, which increases cystine transport and GSH synthesis; providing sufficient reducing agent GSH for GPX4 to eliminate ROS and lipid peroxidation caused by DOX, which ultimately reduced ferroptosis and apoptosis of cardiomyocytes, thereby inhibiting the loss of cardiomyocytes and reducing interstitial fibrosis; and ameliorating DOX-induced cardiac dysfunction in mice (bottom middle). DBMP, derived from modified BRD4770, specifically targets cardiomyocytes by binding to TNX receptors located on the cardiomyocyte membrane. In response to DOX-induced ROS, intracellular DBMP releases its loaded BRD4770, reducing ferroptosis and apoptosis in cardiomyocytes, and thereby improving cardiac function after DIC (bottom right). PUFAs-OH, non-toxic lipid-alcohols; PUFAs-OOH, lipid-hydroperoxides. Created in BioRender (J.S., 2025; https://BioRender.com/wbnj5cu)
